Events in order:
1. Molecular initiating event: Substance interaction with the lung resident cell membrane components [molecular level]
2. Key event: Increased, secretion of proinflammatory mediators [cellular level]
3. Key event: Increased, recruitment of inflammatory cells [tissue level]
4. Key event: Increase, Cytotoxicity (epithelial cells) [cellular level]
5. Key event: Increase, Reactive oxygen species [cellular level]
6. Key event: Secondary genotoxicity [cellular level]
7. Key event: Increased, DNA damage and mutation [cellular level]
8. Key event: Increase, Cell Proliferation [cellular level]
9. Adverse outcome: Lung cancer [organ level]

Causal links:
- Substance interaction with the lung resident cell membrane components -> Increased, secretion of proinflammatory mediators (adjacent, evidence moderate, quantitative understanding moderate)
- Increased, secretion of proinflammatory mediators -> Increased, recruitment of inflammatory cells (adjacent, evidence moderate, quantitative understanding low)
- Increased, recruitment of inflammatory cells -> Increase, Cytotoxicity (epithelial cells) (adjacent, evidence moderate, quantitative understanding moderate)
- Increase, Cytotoxicity (epithelial cells) -> Increase, Reactive oxygen species (adjacent)
- Increase, Reactive oxygen species -> Secondary genotoxicity (adjacent)
- Secondary genotoxicity -> Increased, DNA damage and mutation (adjacent)
- Increased, DNA damage and mutation -> Increase, Cell Proliferation (adjacent)
- Increase, Cell Proliferation -> Lung cancer (adjacent, evidence high, quantitative understanding low)
- Substance interaction with the lung resident cell membrane components -> Increase, Reactive oxygen species (non-adjacent)
- Substance interaction with the lung resident cell membrane components -> Increased, DNA damage and mutation (non-adjacent)
- Increase, Cytotoxicity (epithelial cells) -> Secondary genotoxicity (non-adjacent)

Prototypical stressors: nanoparticles; welding fumes; Carbon black (CAS 1333-86-4); Diesel engine exhaust (CAS NOCAS); nanomaterials; Titanium dioxide nanoparticles

Taxa (evidence): human (high)

Name: Interaction with lung resident cell membrane components leads to lung cancer
Adverse outcome pathway 451, AOP-Wiki. Short name: Interaction with lung cells leads to lung cancer

Abstract:
This AOP was developed and first presented in Nymark et al. 2021.
The particulate fraction of diesel exhaust is known to be required for carcinogenesis, since filtered exhaust does not cause lung cancer in rodents (Brightwell et al., 1989). Inhaled, nanosized particles deposit primarily in the alveolar region, where clearance is low, and lead to prolonged particle retention enabling particle-bio interaction (Oberdörster et al., 2005; Gaté et al., 2017). Interaction between particles and lung resident cell membrane components (Figure 1A below in the Background section, MIE) leads to inflammation (KE1A) which is proportional to the total deposited surface area (Schmid and Stoeger, 2016; Danielsen et al., 2020; Kokot et al., 2020). The persistence of particles results in long-lasting inflammation (Hougaard et al., 2010; Chézeau et al., 2018). Metabolic activity of pro-inflammatory cells induces formation of ROS, which may also be augmented by the surface reactivity of particles themselves (Jacobsen et al., 2008b; Bendtsen et al., 2020). The sustained inflammatory signaling and concomitant synthesis of reactive radicals, cause a chronic state of oxidant-antioxidant imbalance and loss of protective mechanisms, potentially resulting in secondary genotoxicity (KE1B) (Evans et al., 2019a). Diesel exhaust consists of nanosized particles of inorganic and organic carbon with associated metal oxides and polyaromatic hydrocarbons (PAHs) (Taxell and Santonen, 2016; Bendtsen et al., 2020). Both the carbon core and solvent-extractable fractions containing PAHs are mutagenic in vivo and several metal (oxides) have been classified as (possibly) carcinogenic (IARC, 2006, 2012b; Hashimoto et al., 2007). It is possible that such genotoxic agents leach from the pulmonary deposited particles leading to activation of alternative AOPs associated with the formation of bulky DNA adducts and resulting in accumulation of mutations (Li and Nel, 2006) as indicated by the alternative path in Figure 1A below in the Background section (in gray) (Sasaki et al., 2020). In addition, the insoluble carbon core generates particle-induced ROS leading to oxidative stress (KE1C) (Bendtsen et al., 2020; Gren et al., 2020). In a recent study of five diesel exhaust particles designed to differ in chemical composition, DNA strand breaks (KE2) in bronchoalveolar lavage cells were found to correlate with the ROS forming capacity of the particles (Bendtsen et al., 2020). Similarly, carbon black generates surface-dependent ROS, causing oxidative DNA damage (KE2) and mutagenicity (KE3) in vivo and in vitro (Jacobsen et al., 2008b). Finally, direct interactions between nanosized particles and DNA or the mitotic spindle are also possible, and the AOP features a direct link between the MIE and mutagenicity, i.e., KE3 (Buliaková et al., 2017; Patel et al., 2017).

Background:
Lung cancer, one of the most common and deadly forms of cancer, is in some cases associated with exposure to certain types of particles. With the rise of nanotechnology, there is concern that some engineered nanoparticles may be among such particles. In the absence of epidemiological evidence, assessment of nanoparticle carcinogenicity is currently performed on a time-consuming case-by-case basis, relying mainly on animal experiments. Non-animal alternatives exist, including a few validated cell-based methods accepted for regulatory risk assessment of nanoparticles. Furthermore, new approach methodologies (NAMs), focused on carcinogenic mechanisms and capable of handling the increasing numbers of nanoparticles, have been developed. However, such alternative methods are mainly applied as weight-of-evidence linked to generally required animal data, since challenges remain regarding interpretation of the results. These challenges may be more easily overcome by the novel Adverse Outcome Pathway (AOP) framework, which provides a basis for validation and uptake of alternative mechanism-focused methods in risk assessment. Here, we propose an AOP for lung cancer induced by nanosized foreign matter, anchored to a selection of 18 standardized methods and NAMs for in silico- and in vitro-based integrated assessment of lung carcinogenicity (Figure 1). The AOP provides a basis for development of AOP-aligned alternative methods-based integrated testing strategies for assessment of nanoparticle-induced lung cancer.
Figure 1. A putative AOP for pulmonary deposition and retention of nanosized foreign matter leading to lung cancer, including anchored in silico and in vitro methods. (A) A putative AOP developed based on information and knowledge about the process-generated and engineered nanoparticles diesel exhaust, carbon black, and TiO2. Suggested relevant existing KEs in the AOP-Wiki, that could serve for informing development of the proposed AOP, are mentioned within parentheses. (B) The AOP supports integrated application of in silico- and in vitro-based standard OECD tests with new approach methodologies (NAMs), including models/approaches for prediction of deposited dose, detection of ROS generation, inflammation, DNA damage, mutations, and cell transformation. Examples of specific assays are provided at the bottom. MIE, molecular initiating event; KE, key event; AO, adverse outcome; AOP, adverse outcome pathway; IC-PMS, inductively coupled plasma mass spectrometry; AAS, atomic absorption spectroscopy; TEM, transmission electron microscopy; ROS, reactive oxygen species; DCFH-DA, 2'-7'dichlorofluorescin diacetate; GSH, glutathione; ELISA, enzyme-linked immunosorbent assay; HT, high-throughput; FPG, formamidopyrimidine DNA glycosylase; OECD, Organization for Economic Co-operation and Development; HPRT, hypoxanthine phosphorybosyl transferase; TK, thymidine kinase; FE1-MML, FE1-MutaMouse lung epithelial cells.

Evidence for chemical initiation (Substance interaction with the lung resident cell membrane components):
As stated earlier, there are many different ways by which pro-fibrotic stressors can interact with the components of cell membrane and often involve multiple interactions at the same time. Few studies investigate the exact interaction between the stressor and the cellular membrane components. Asbestos and silica crystals engage scavenger receptors present on the macrophages (Murthy et al., 2015). Bleomycin binds high affinity bleomycin binding sites present on rat alveolar macrophage surfaces, leading to macrophage activation (Denholm and Phan, 1990). However, the consequences of such interactions such as, the release of PRR agonists DAMPs (alarmins) from dying or injured cells, increased gene or protein synthesis downstream of receptor binding or in the case of NMs, their cellular uptake, are measured routinely as indicative of occurrence of such interactions (Nel et al., 2009; Cheng et al., 2013). Because of the phys-chem properties such as surface charge, NMs and asbestos like materials can bind to cellular macromolecules and cell surface/membrane components, which in turn, facilitate their uptake and intracellular sequestration by the cells (NIOSH, 2011a; Pascolo et al., 2013). Several DAMPs that can be effectively measured in biological samples and cultured cells include High Mobility Group Binding 1 (HMGB1) protein, Heat Shock proteins (HSPs), uric acid, annexins, and S100 proteins (Bianchi, 2007). Of all DAMPs, interleukin (IL)-1α is the most commonly measured alarmin. IL-1α is the principal pro-inflammatory moiety and is a designated ‘alarmin’ in the cell that alerts the host to injury or damage (Di Paolo and Shayakhmetov, 2016). It is shown that administration of necrotic cells to mice results in neutrophilic inflammation that was entirely mediated by IL-1α released from the dying or necrosed cells and consequent activation of IL-1 Receptor 1 (IL-1R1) signalling (Suwara et al., 2014). IL-1α is released following exposure to MWCNTs (Nikota et al., 2017) and silica (Rabolli et al., 2014). Although IL1-b is not a designated alarmin, its secretion following exposure to stressors is routinely assessed and is linked to initiation of cell or tissue injury.
Other high aspect ratio fibres such as asbestos and CNTs induce frustrated phagocytosis and acute cell injury (Boyles et al., 2015; Dörger et al., 2001; Brown et al., 2007; Kim et al., 2010; Poland et al., 2008), leading to DAMP release (Nikota et al, 2017), inflammation and immune responses.

References:
Nymark P, Karlsson HL, Halappanavar S, Vogel U. Adverse Outcome Pathway Development for Assessment of Lung Carcinogenicity by Nanoparticles. Front Toxicol. 2021 Apr 29;3:653386. https://doi.org/10.3389/ftox.2021.653386. eCollection 2021.
Bendtsen, K. M., Gren, L., Malmborg, V. B., Shukla, P. C., Tunér, M., Essig, Y. J., et al. (2020). Particle characterization and toxicity in C57BL/6 mice following instillation of five different diesel exhaust particles designed to differ in physicochemical properties. Part Fibre Toxicol. 17:38. doi: 10.1186/s12989-020-00369-9
Brightwell, J., Fouiliet, X., Cassano-Zoppi, A.-L., Bernstein, D., Crawley, F., Duchosal, F., et al. (1989). Tumours of the respiratory tract in rats and hamsters following chronic inhalation of engine exhaust emissions. J. Appl. Toxicol. 9, 23–31. doi: 10.1002/jat.2550090106
Buliaková, B., Mesárošová, M., Bábelová, A., Šelc, M., Némethová, V., Šebová, L., et al. (2017). Surface-modified magnetite nanoparticles act as aneugen-like spindle poison. Nanomedicine 13, 69–80. doi: 10.1016/j.nano.2016.08.027
Chézeau, L., Sébillaud, S., Safar, R., Seidel, C., Dembélé, D., Lorcin, M., et al. (2018). Short- and long-term gene expression profiles induced by inhaled TiO2 nanostructured aerosol in rat lung. Toxicol. Appl. Pharmacol. 356, 54–64. doi: 10.1016/j.taap.2018.07.013
Danielsen, P. H., Knudsen, K. B., Štrancar, J., Umek, P., Koklič, T., Garvas, M., et al. (2020). Effects of physicochemical properties of TiO2 nanomaterials for pulmonary inflammation, acute phase response and alveolar proteinosis in intratracheally exposed mice. Toxicol. Appl. Pharmacol. 386:114830. doi: 10.1016/j.taap.2019.114830
Evans, S. J., Clift, M. J. D., Singh, N., Wills, J. W., Hondow, N., Wilkinson, T. S., et al. (2019a). In vitro detection of in vitro secondary mechanisms of genotoxicity induced by engineered nanomaterials. Part. Fibre Toxicol. 16:8. doi: 10.1186/s12989-019-0291-7
Gaté, L., Disdier, C., Cosnier, F., Gagnaire, F., Devoy, J., Saba, W., et al. (2017). Biopersistence and translocation to extrapulmonary organs of titanium dioxide nanoparticles after subacute inhalation exposure to aerosol in adult and elderly rats. Toxicol. Lett. 265, 61–69. doi: 10.1016/j.toxlet.2016.11.009
Gren, L., Malmborg, V. B., Jacobsen, N. R., Shukla, P. C., Bendtsen, K. M., Eriksson, A. C., et al. (2020). Effect of renewable fuels and intake O2 concentration on diesel engine emission characteristics and Reactive Oxygen Species (ROS) formation. Atmosphere 11:641. https://www.mdpi.com/2073-4433/11/6/641/htm 10.3390/atmos11060641
Hashimoto, A. H., Amanuma, K., Hiyoshi, K., Sugawara, Y., Goto, S., Yanagisawa, R., et al. (2007). Mutations in the lungs of gpt delta transgenic mice following inhalation of diesel exhaust. Environ. Mol. Mutagen 48, 682–693. doi: 10.1002/em.20335
Hougaard, K. S., Jackson, P., Jensen, K. A., Sloth, J. J., Löschner, K., Larsen, E. H., et al. (2010). Effects of prenatal exposure to surface-coated nanosized titanium dioxide (UV-Titan). A study in mice. Part Fibre Toxicol. 7:16. doi: 10.1186/1743-8977-7-16
IARC (2006). Cobalt in Hard Metals and Cobalt Sulfate, Gallium Arsenide, Indium Phosphideand Vanadium Pentoxide. Monograph 86. Available online at: https://monographs.iarc.fr/wp-content/uploads/2018/06/mono86.pdf
IARC (2010). Carbon Black, Titanium Dioxide, and Talc.Monograph 93. Available online at: https://publications.iarc.fr/111
IARC (2012a). Diesel and Gasoline Engine Exhausts and Some Nitroarenes. Monograph 105. Available online at: https://publications.iarc.fr/129
IARC (2012b). Review of Human Carcinogens (Package of 6 Volumes: A,B,C,D,E,F). Monograph 100. Available online at:: https://monographs.iarc.fr/wp-content/
uploads/2018/06/mono100C-10.pdf
IARC (2014). Some Nanomaterials and Some Fibres. Monograph 111. Available online at:: https://publications.iarc.fr/552
Jacobsen, N. R., Pojana, G., White, P., Møller, P., Cohn, C. A., Smith Korsholm, K., et al. (2008b). Genotoxicity, cytotoxicity, and reactive oxygen species induced by single-walled carbon nanotubes and C60 fullerenes in the FE1-Muta™Mouse lung epithelial cells. Environ. Mol. Mutagen 49, 476–487. doi: 10.1002/em.20406
Kokot, H., Kokot, B., Sebastijanović, A., Voss, C., Podlipec, R., Zawilska, P., et al. (2020). Prediction of chronic inflammation for inhaled particles: the impact of material cycling and quarantining in the lung epithelium. Adv. Mater. 32:2003913. doi: 10.1002/adma.202003913
Li, N., and Nel, A. E. (2006). The cellular impacts of diesel exhaust particles: beyond inflammation and death. Eur. Respir. J. 27, 667–668. doi: 10.1183/09031936.06.00025006
Oberdörster, G., Oberdörster, E., and Oberdörster, J. (2005). Nanotoxicology: an emerging discipline evolving from studies of ultrafine particles. Environ. Health Perspect. 113, 823–839. doi: 10.1289/ehp.7339
Patel, S., Patel, P., and Bakshi, S. R. (2017). Titanium dioxide nanoparticles: an in vitro study of DNA binding, chromosome aberration assay, and comet assay. Cytotechnology 69, 245–263. doi: 10.1007/s10616-016-0054-3
Sasaki, J. C., Allemang, A., Bryce, S. M., Custer, L., Dearfield, K. L., Dietz, Y., et al. (2020). Application of the adverse outcome pathway framework to genotoxic modes of action. Environ. Mol. Mutagen. 61, 114–134. doi: 10.1002/em.22339
Schmid, O., and Stoeger, T. (2016). Surface area is the biologically most effective dose metric for acute nanoparticle toxicity in the lung. J. Aerosol. Sci. 99, 133–143. doi: 10.1016/j.jaerosci.2015.12.006
Taxell, P., and Santonen, T. (2016). Diesel Engine Exhaust. Occupational and Environmental Medicine. The Nordic Expert Group for Criteria Documentation of Health Risks from Chemicals and the Dutch Expert Committee on Occupational Safety. Available online at: https://gupea.ub.gu.se/bitstream/2077/44340/1/gupea_2077_44340_1.pdf